MNXR169481: reaction in the MetaNetX namespace

Reaction: ethanol (MNXM1108092) + H(+) (MNXM1) + octadecanoate (MNXM236) = ethyl octadecanoate (MNXM125544) + H2O (WATER)
Mass and charge balanced.
Compounds:
- ethanol (MNXM1108092; chebi:16236), C2H6O, charge 0, SMILES CCO
- H(+) (MNXM1; mnx:PROTON), H, charge 1, SMILES [H+]
- octadecanoate (MNXM236; chebi:25629), C18H35O2, charge -1, SMILES CCCCCCCCCCCCCCCCCC(=O)[O-]
- ethyl octadecanoate (MNXM125544; chebi:84936), C20H40O2, charge 0, SMILES CCCCCCCCCCCCCCCCCC(=O)OCC
- H2O (WATER; mnx:WATER), H2O, charge 0, SMILES [H]O[H]

The same reaction in each source database:
- Rhea 50316: ethyl octadecanoate + H2O = ethanol + octadecanoate + H(+)
